Compound: 6-Deoxy-5-ketofructose 1-phosphate
KEGG compound C16848
Also called: 1-Deoxy-D-threo-hexo-2,5-diulose 6-phosphate

## Properties
  Formula: C6H11O8P
  Exact mass: 242.0192
  Mol weight: 242.1205

## Reactions
  L-Aspartate 4-semialdehyde + 6-Deoxy-5-ketofructose 1-phosphate <=> 2-Amino-3,7-dideoxy-D-threo-hept-6-ulosonic acid + Hydroxypyruvaldehyde phosphate (R08568, EC 2.2.1.10)
  Methylglyoxal + D-Fructose 1,6-bisphosphate <=> D-Glyceraldehyde 3-phosphate + 6-Deoxy-5-ketofructose 1-phosphate (R10049, EC 2.2.1.11)
  Methylglyoxal + D-Fructose 1-phosphate <=> D-Glyceraldehyde + 6-Deoxy-5-ketofructose 1-phosphate (R10050, EC 2.2.1.11)

## Pathways
  Phenylalanine, tyrosine and tryptophan biosynthesis (map00400)
  Metabolic pathways (map01100)
  Biosynthesis of secondary metabolites (map01110)

## Cross-references
  PubChem: 96023372
  ChEBI: 51284
  NIKKAJI: J2.072.088C
